A KEGG ortholog group

Functional classification
- KEGG Orthology (KO) > Not Included in Pathway or Brite > Poorly characterized > General function prediction only

The ortholog described above: SanA protein
KEGG ortholog K03748
Symbol: sanA

Genes in model organisms
- Escherichia coli K-12 MG1655: sanA

Cross-references
- COG: COG2949
